MetaCyc pathway class: Glycan Degradation

ModelSEED biochemistry holds 17 reactions in this class.

Broader classes: Polysaccharide Degradation; Polymeric Compound Degradation; Glycan Pathways; Carbohydrate Degradation; Degradation/Utilization/Assimilation

Pathways whose reactions all fall in this class (9):
- (1,4)-β-D-xylan degradation (2 reactions)
- cellulose degradation I (cellulosome) (2 reactions)
- chondroitin sulfate degradation (metazoa) (1 reactions)
- dermatan sulfate degradation (metazoa) (1 reactions)
- homogalacturonan degradation (1 reactions)
- L-arabinan degradation (2 reactions)
- pectin degradation I (5 reactions)
- starch degradation I (2 reactions)
- xyloglucan degradation I (endoglucanase) (1 reactions)